Endosulfan
Cyprinodon variegatus, Comparative Toxicogenomics Database, MeSH D004726

Endosulfan results in increased expression of mRNA:
- ESR1 (PMID 12735107)

Endosulfan results in decreased expression of mRNA:
- HMGCR (PMID 12735107)
